Organism: Homo sapiens

Regulation collected from pathway and interaction resources:
[this gene product] ([this gene product]) inhibits [this gene product] [PhosphoSite, SIGNOR, dbPTM, iPTMnet; PMID 18258429, 18490453]
TRPM7 (Transient receptor potential cation channel subfamily M member 7) activates [this gene product] [HPRD, PhosphoPoint, TRIP; PMID 14976260, 24385424]
PHB2 (Prohibitin-2) inhibits [this gene product] [TRIP; PMID 19329436]
RACK1 (Small ribosomal subunit protein RACK1) inhibits [this gene product] [SIGNOR, TRIP; PMID 18258429]
Phosphorylation at Thr1851 by [this gene product] [PhosphoSite, RLIMS-P, SIGNOR; PMID 18258429, 18490453]

Intercellular roles and location: intracellular, ion channel, peripheral, plasma membrane, receptor, transmembrane, transporter
NetPath pathways: Epidermal growth factor receptor (EGFR)

Target: TRPM6
Identifier: Q9BX84
Protein name: Transient receptor potential cation channel subfamily M member 6